Regulon: ArgR regulon
Organism: Staphylococcus epidermidis ATCC 12228
Source: RegPrecise 3
Regulator type: Transcription factor
Regulation mode: repressor
Size: 15 genes in 7 operons
Method: comparative genomics reconstruction; positions are relative to the first gene's start codon
Biological process: Arginine biosynthesis; Arginine degradation
Effector: Arginine
Regulator family: ArgR
Regulator locus tag: SE1201
Regulog: ArgR - Staphylococcaceae

Regulated operons:
Operon argC-argJ-argB-rocD
  Sites: ATTAATAAATATGTAT at -50 (score 4.5); ATGTATATAATTACAT at -40 (score 4.7)
  argC (SE1212): N-acetylglutamate gamma-semialdehyde dehydrogenase
  argJ (SE1211): glutamate N-acetyltransferase
  argB (SE1210): N-acetylglutamate 5-phosphotransferase
  rocD (SE1209): ornithine aminotransferase
Operon cudT
  Sites: TTATATAATTATTCAA at -148 (score 4.7); TTGCATTATTATTAAA at -103 (score 4.2); ATAAATTAATATTAGG at -26 (score 3.7)
  cudT (SE2168): choline transporter
Operon artPQ-artM
  Sites: ATTTATGTATAATAAT at -45 (score 4); ATGTATAATAATGTAT at -41 (score 4.6); ATGTATAATTATTAAA at -31 (score 5.1)
  artPQ (SE1541): Arginine ABC transporter, substrate-binding and permease protein
  artM (SE1540): Arginine ABC transporter, ATP-binding protein
Operon argR-recN
  Sites: ATGTGTTAAAATCAAT at -38 (score 3.7); ATGTATAAATATTCGT at -24 (score 5.3)
  argR (SE1201): arginine repressor
  recN (SE1200): DNA repair protein
Operon argG-argH
  Site: ATGAATATTTATGTAA at -96 (score 4.5)
  argG (SE0657): argininosuccinate synthase
  argH (SE0656): argininosuccinate lyase
Operon arcD-arcR
  Site: ATCTATATATATGCAT at -72 (score 4.5)
  arcD (SE2215): arginine/ornithine antiporter
  arcR (SE2214): transcription regulator of arginine catabolism, Crp/Fnr family
Operon arcA-arcB
  Site: TTCAATAAATATGAGT at -267 (score 3.8)
  arcA (SE2217): arginine deiminase
  arcB (SE2216): ornithine carbamoyltransferase
